CellML model, repository biosimulations/biosimulations-physiome: Electrophysiological Modeling of Fibroblasts and Their Interaction with Myocytes

Publication: PMID 17999190

This CellML version of the model runs in PCEnv, COR and JSim to recreate the results in the Figure 7 of the publication. The CVode integrator needs to be used in Jsim to run this model. The units have been checked and are consistent, and we would like to thank Frank Sachse, the original model author, for his advice and assistance in getting the CellML version of this model working. This CellML model represents the coupled fibroblast-myocyte model, 1:1 ratio. This ratio can be changed by altering the value of the variable 'number_of_fibroblasts' in the component 'I_inter'.
Fibroblasts are the most abundant cell type present in the heart. They are arranged in the myocardium, as a three-dimensional network, where they are responsible for the secretion of extracellular matrix proteins, and also play a role in cardiac electrophysiology. Although fibroblasts themselves are electrically in-excitable, they can contribute to the electrophysiology of neighbouring myocytes through fibroblast-myocyte coupling. Although the electrical coupling of fibroblasts and myocytes has been demonstrated experimentally both in vivo and in vitro, the precise role of fibroblasts as electrical bridges between myocytes still remains to be defined.
In the paper described here, Frank Sachse, Alonso Moreno and J. A. Abildskov address this issue by presenting mathematical models of cellular and multi-cellular electrophysiology. A novel mathematical model of cardiac fibroblasts was developed on the basis of experimental data from whole cell patch clamp and polymerase chain reaction studies. This model was then applied, together with models of ventricular myocytes (which were based on the Pandit et al. 2001 model of the rat left ventricular myocyte), to determine the electrophysiological effects of heterogeneous electrical coupling of cells.
The original paper reference is cited below:
Electrophysiological Modeling of Fibroblasts and Their Interaction with Myocytes, F.B. Sachse, A.P. Moreno, and J.A. Abildskov, 2008, JanAnnals of Biomedical Engineering PubMed ID: 17999190

Component membrane
  values: V = -80.5015 millivolt, R = 8314.5 millijoule per mole kelvin, T = 295 kelvin, F = 96487 coulomb per mole, Cm = 0.0001 microF, stim_start = 0.01 second, stim_end = 10 second, stim_period = 1 second, stim_duration = 0.001 second, stim_amplitude = -5 nanoA
  i_Stim = {stim_amplitude if time >= stim_start and time <= stim_end and time - stim_start - floor((time - stim_start) / stim_period) * stim_period <= stim_duration; otherwise 0}
  d(V)/dtime = (-(i_Na + i_Ca_L + i_t + i_ss + i_f + i_K1 + i_B + i_NaK + i_NaCa + i_Ca_P + i_Stim + I_inter)) / Cm
Component sodium_current
  values: g_Na = 0.8 microS
  E_Na = R * T / F * ln(Na_o / Na_i)
  i_Na = g_Na * m^3 * h * j * (V - E_Na)
Component sodium_current_m_gate
  values: m = 0.00416411
  m_infinity = 1 / (1 + exp((V + 45) / (-6.5)))
  tau_m = 0.00136 / (0.32 * (V + 47.13) / (1 - exp((-0.1) * (V + 47.13))) + 0.08 * exp((-V) / 11))
  d(m)/dtime = (m_infinity - m) / tau_m
Component sodium_current_h_gate
  values: h = 0.673561
  h_infinity = 1 / (1 + exp((V + 76.1) / 6.07))
  tau_h = {0.0004537 * (1 + exp((-(V + 10.66)) / 11.1)) if V >= -40; otherwise 0.00349 / (0.135 * exp((-(V + 80)) / 6.8) + 3.56 * exp(0.079 * V) + 310000 * exp(0.35 * V))}
  d(h)/dtime = (h_infinity - h) / tau_h
Component sodium_current_j_gate
  values: j = 0.672936
  j_infinity = 1 / (1 + exp((V + 76.1) / 6.07))
  tau_j = {0.01163 * (1 + exp((-0.1) * (V + 32))) / exp((-2.535e-07) * V) if V >= -40; otherwise 0.00349 / ((V + 37.78) / (1 + exp(0.311 * (V + 79.23))) * ((-127140) * exp(0.2444 * V) - 3.474e-05 * exp((-0.04391) * V)) + 0.1212 * exp((-0.01052) * V) / (1 + exp((-0.1378) * (V + 40.14))))}
  d(j)/dtime = (j_infinity - j) / tau_j
Component L_type_Ca_channel
  values: g_Ca_L = 0.031 microS, E_Ca_L = 65 millivolt
  i_Ca_L = g_Ca_L * d * ((0.9 + Ca_inact / 10) * f_11 + (0.1 - Ca_inact / 10) * f_12) * (V - E_Ca_L)
Component L_type_Ca_channel_d_gate
  values: d = 2.17108e-06
  d_infinity = 1 / (1 + exp((V + 15.3) / (-5)))
  tau_d = 0.00305 * exp((-0.0045) * (V + 7)^2) + 0.00105 * exp((-0.002) * (V - 18)^2) + 0.00025
  d(d)/dtime = (d_infinity - d) / tau_d
Component L_type_Ca_channel_f_11_gate
  values: f_11 = 0.999953
  f_11_infinity = 1 / (1 + exp((V + 26.7) / 5.4))
  tau_f_11 = 0.105 * exp(-((V + 45) / 12)^2) + 0.04 / (1 + exp((-V + 25) / 25)) + 0.015 / (1 + exp((V + 75) / 25)) + 0.0017
  d(f_11)/dtime = (f_11_infinity - f_11) / tau_f_11
Component L_type_Ca_channel_f_12_gate
  values: f_12 = 0.999953
  f_12_infinity = 1 / (1 + exp((V + 26.7) / 5.4))
  tau_f_12 = 0.041 * exp(-((V + 47) / 12)^2) + 0.08 / (1 + exp((V + 55) / (-5))) + 0.015 / (1 + exp((V + 75) / 25)) + 0.0017
  d(f_12)/dtime = (f_12_infinity - f_12) / tau_f_12
Component L_type_Ca_channel_Ca_inact_gate
  values: Ca_inact = 0.99131, tau_Ca_inact = 0.009 second
  Ca_inact_infinity = 1 / (1 + Ca_ss / 0.01)
  d(Ca_inact)/dtime = (Ca_inact_infinity - Ca_inact) / tau_Ca_inact
Component Ca_independent_transient_outward_K_current
  values: g_t = 0.035 microS, a = 0.886, b = 0.114
  E_K = R * T / F * ln(K_o / K_i)
  i_t = g_t * r * (a * s + b * s_slow) * (V - E_K)
Component Ca_independent_transient_outward_K_current_r_gate
  values: r = 0.00219152
  r_infinity = 1 / (1 + exp((V + 10.6) / (-11.42)))
  tau_r = 1 / (45.16 * exp(0.03577 * (V + 50)) + 98.9 * exp((-0.1) * (V + 38)))
  d(r)/dtime = (r_infinity - r) / tau_r
Component Ca_independent_transient_outward_K_current_s_gate
  values: s = 0.984254
  s_infinity = 1 / (1 + exp((V + 45.3) / 6.8841))
  tau_s = 0.35 * exp(-((V + 70) / 15)^2) + 0.035
  d(s)/dtime = (s_infinity - s) / tau_s
Component Ca_independent_transient_outward_K_current_s_slow_gate
  values: s_slow = 0.64212
  s_slow_infinity = 1 / (1 + exp((V + 45.3) / 6.8841))
  tau_s_slow = 3.7 * exp(-((V + 70) / 30)^2) + 0.035
  d(s_slow)/dtime = (s_slow_infinity - s_slow) / tau_s_slow
Component steady_state_outward_K_current
  values: g_ss = 0.007 microS
  i_ss = g_ss * r_ss * s_ss * (V - E_K)
Component steady_state_outward_K_current_r_ss_gate
  values: r_ss = 0.00290717
  r_ss_infinity = 1 / (1 + exp((V + 11.5) / (-11.82)))
  tau_r_ss = 10 / (45.16 * exp(0.03577 * (V + 50)) + 98.9 * exp((-0.1) * (V + 38)))
  d(r_ss)/dtime = (r_ss_infinity - r_ss) / tau_r_ss
Component steady_state_outward_K_current_s_ss_gate
  values: s_ss = 0.314277
  s_ss_infinity = 1 / (1 + exp((V + 87.5) / 10.3))
  tau_s_ss = 2.1
  d(s_ss)/dtime = (s_ss_infinity - s_ss) / tau_s_ss
Component inward_rectifier
  values: g_K1 = 0.024 microS
  i_K1 = (48 / (exp((V + 37) / 25) + exp((V + 37) / (-25))) + 10) * 0.001 / (1 + exp((V - (E_K + 76.77)) / (-17))) + g_K1 * (V - (E_K + 1.73)) / ((1 + exp(1.613 * F * (V - (E_K + 1.73)) / (R * T))) * (1 + exp((K_o - 0.9988) / (-0.124))))
Component hyperpolarisation_activated_current
  values: g_f = 0.00145 microS, f_Na = 0.2
  f_K = 1 - f_Na
  i_f_Na = g_f * y * f_Na * (V - E_Na)
  i_f_K = g_f * y * f_K * (V - E_K)
  i_f = i_f_Na + i_f_K
Component hyperpolarisation_activated_current_y_gate
  values: y = 0.00357871
  y_infinity = 1 / (1 + exp((V + 138.6) / 10.48))
  tau_y = 1 / (0.11885 * exp((V + 80) / 28.37) + 0.5623 * exp((V + 80) / (-14.19)))
  d(y)/dtime = (y_infinity - y) / tau_y
Component background_currents
  values: g_B_Na = 8.015e-05 microS, g_B_Ca = 3.24e-05 microS, g_B_K = 0.000138 microS
  E_Ca = 0.5 * R * T / F * ln(Ca_o / Ca_i)
  i_B_Na = g_B_Na * (V - E_Na)
  i_B_Ca = g_B_Ca * (V - E_Ca)
  i_B_K = g_B_K * (V - E_K)
  i_B = i_B_Na + i_B_Ca + i_B_K
Component sodium_potassium_pump
  values: i_NaK_max = 0.08 nanoA, K_m_K = 1.5 millimolar, K_m_Na = 10 millimolar
  sigma = (exp(Na_o / 67.3) - 1) / 7
  i_NaK = i_NaK_max * 1 / (1 + 0.1245 * exp((-0.1) * V * F / (R * T)) + 0.0365 * sigma * exp((-V) * F / (R * T))) * K_o / (K_o + K_m_K) * 1 / (1 + (K_m_Na / Na_i)^1.5)
Component sarcolemmal_calcium_pump_current
  values: i_Ca_P_max = 0.004 nanoA
  i_Ca_P = i_Ca_P_max * Ca_i / (Ca_i + 0.0004)
Component Na_Ca_ion_exchanger_current
  values: K_NaCa = 9.984e-06 nanoA millimolar 4, d_NaCa = 0.0001 millimolar 4, gamma_NaCa = 0.5
  i_NaCa = K_NaCa * (Na_i^3 * Ca_o * exp(0.03743 * V * gamma_NaCa) - Na_o^3 * Ca_i * exp(0.03743 * V * (gamma_NaCa - 1))) / (1 + d_NaCa * (Ca_i * Na_o^3 + Ca_o * Na_i^3))
Component SR_Ca_release_channel
  values: v1 = 1800 per second, k_a_plus = 1.215e+13 per second, k_a_minus = 576 per second, k_b_plus = 4.05e+09 per second, k_b_minus = 1930 per second, k_c_plus = 100 per second, k_c_minus = 0.8 per second, P_O1 = 0.000432755, P_O2 = 6.06254e-10, P_C1 = 0.634823, P_C2 = 0.364747, n = 4, m = 3
  d(P_C1)/dtime = (-k_a_plus) * (Ca_ss / 1)^n * P_C1 + k_a_minus * P_O1
  d(P_O1)/dtime = k_a_plus * (Ca_ss / 1)^n * P_C1 - (k_a_minus * P_O1 + k_b_plus * (Ca_ss / 1)^m * P_O1 + k_c_plus * P_O1) + k_b_minus * P_O2 + k_c_minus * P_C2
  d(P_O2)/dtime = k_b_plus * (Ca_ss / 1)^m * P_O1 - k_b_minus * P_O2
  d(P_C2)/dtime = k_c_plus * P_O1 - k_c_minus * P_C2
  J_rel = v1 * (P_O1 + P_O2) * (Ca_JSR - Ca_ss)
Component SERCA2a_pump
  values: K_fb = 0.000168 millimolar, K_rb = 3.29 millimolar, Vmaxf = 0.04 millimolar per second, Vmaxr = 0.9 millimolar per second, K_SR = 1, N_fb = 1.2, N_rb = 1
  fb = (Ca_i / K_fb)^N_fb
  rb = (Ca_NSR / K_rb)^N_rb
  J_up = K_SR * (Vmaxf * fb - Vmaxr * rb) / (1 + fb + rb)
Component intracellular_and_SR_Ca_fluxes
  values: tau_tr = 0.0005747 second, tau_xfer = 0.0267 second, HTRPNCa = 0.13943 millimolar, LTRPNCa = 0.0051619 millimolar, HTRPN_tot = 0.14 millimolar, LTRPN_tot = 0.07 millimolar, k_htrpn_plus = 200000 per millimolar per second, k_htrpn_minus = 0.066 per second, k_ltrpn_plus = 40000 per millimolar per second, k_ltrpn_minus = 40 per second
  J_tr = (Ca_NSR - Ca_JSR) / tau_tr
  J_xfer = (Ca_ss - Ca_i) / tau_xfer
  J_HTRPNCa = k_htrpn_plus * Ca_i * (HTRPN_tot - HTRPNCa) - k_htrpn_minus * HTRPNCa
  J_LTRPNCa = k_ltrpn_plus * Ca_i * (LTRPN_tot - LTRPNCa) - k_ltrpn_minus * LTRPNCa
  J_trpn = J_HTRPNCa + J_LTRPNCa
Component intracellular_ion_concentrations
  values: Na_i = 10.7352 millimolar, Ca_i = 7.90135e-05 millimolar, K_i = 139.275 millimolar, Ca_ss = 8.73721e-05 millimolar, Ca_JSR = 0.0660795 millimolar, Ca_NSR = 0.0660074 millimolar, V_myo = 9.36e-06 micro litre, V_JSR = 5.6e-07 micro litre, V_NSR = 5.04e-06 micro litre, V_SS = 1.2e-08 micro litre, K_mCMDN = 0.00238 millimolar, K_mCSQN = 0.8 millimolar, K_mEGTA = 0.00015 millimolar, CMDN_tot = 0.05 millimolar, CSQN_tot = 15 millimolar, EGTA_tot = 10 millimolar
  beta_i = 1 / (1 + CMDN_tot * K_mCMDN / (K_mCMDN + Ca_i)^2 + EGTA_tot * K_mEGTA / (K_mEGTA + Ca_i)^2)
  beta_SS = 1 / (1 + CMDN_tot * K_mCMDN / (K_mCMDN + Ca_ss)^2)
  beta_JSR = 1 / (1 + CSQN_tot * K_mCSQN / (K_mCSQN + Ca_JSR)^2)
  d(Ca_i)/dtime = beta_i * (J_xfer - (J_up + J_trpn + (i_B_Ca - 2 * i_NaCa + i_Ca_P) * 1 / (2 * V_myo * F)))
  d(Na_i)/dtime = (-(i_Na + i_B_Na + i_NaCa * 3 + i_NaK * 3 + i_f_Na)) * 1 / (V_myo * F)
  d(K_i)/dtime = (-(i_ss + i_B_K + i_t + i_K1 + i_f_K + i_NaK * (-2))) * 1 / (V_myo * F)
  d(Ca_ss)/dtime = beta_SS * (J_rel * V_JSR / V_SS - J_xfer * V_myo / V_SS - i_Ca_L * 1 / (2 * V_SS * F))
  d(Ca_JSR)/dtime = beta_JSR * (J_tr - J_rel)
  d(Ca_NSR)/dtime = J_up * V_myo / V_NSR - J_tr * V_JSR / V_NSR
Component standard_ionic_concentrations
  values: Na_o = 140 millimolar, Ca_o = 1.2 millimolar, K_o = 5.4 millimolar
Component membrane_fibro
  values: Cm = 4.5e-06 microF, VmReal = -80 millivolt
  V_fibro = {1e-07 if abs(VmReal) < 1e-07; otherwise VmReal}
  d(VmReal)/dtime = (-(I_Kir + I_Shkr + I_b + I_inter)) / Cm
Component I_Kir
  values: GKir = 0.001 microS, aKir = 0.94, bKir = 1.26
  I_Kir = GKir * OKir * sqrt(Ko * 0.001) * (V_fibro - EK)
  OKir = 1 / (aKir + exp(bKir * (V_fibro - EK) * F / (R * T)))
  EK = R * T / F * ln(Ko / Ki)
Component I_Shkr
  values: PShkr = 5.4e-09 microlitre per second, C0ShkrReal = 0.911, C1ShkrReal = 0.0857, C2ShkrReal = 0.00302, C3ShkrReal = 4.74e-05, C4ShkrReal = 2.79e-07, OShkrReal = 0, kv0 = 30 per second, zv = 1.28, k_v0 = 2 per second, z_v = -1.53, ko = 77 per second, k_o = 18 per second
  I_Shkr = PShkr * OShkr * V_fibro * F^2 / (R * T) * (Ki - Ko * exp((-V_fibro) * F / (R * T))) / (1 - exp((-V_fibro) * F / (R * T)))
  C0Shkr = {0 if C0ShkrReal < 0; 1 if C0ShkrReal > 1; otherwise C0ShkrReal}
  C1Shkr = {0 if C1ShkrReal < 0; 1 if C1ShkrReal > 1; otherwise C1ShkrReal}
  C2Shkr = {0 if C2ShkrReal < 0; 1 if C2ShkrReal > 1; otherwise C2ShkrReal}
  C3Shkr = {0 if C3ShkrReal < 0; 1 if C3ShkrReal > 1; otherwise C3ShkrReal}
  C4Shkr = {0 if C4ShkrReal < 0; 1 if C4ShkrReal > 1; otherwise C4ShkrReal}
  OShkr = {0 if OShkrReal < 0; 1 if OShkrReal > 1; otherwise OShkrReal}
  kv = kv0 * exp(V_fibro * zv * F / (R * T))
  k_v = k_v0 * exp(V_fibro * z_v * F / (R * T))
  d(C0ShkrReal)/dtime = k_v * C1Shkr - 4 * kv * C0Shkr
  d(C1ShkrReal)/dtime = 2 * k_v * C2Shkr + 4 * kv * C0Shkr - (3 * kv + k_v) * C1Shkr
  d(C2ShkrReal)/dtime = 3 * k_v * C3Shkr + 3 * kv * C1Shkr - (2 * kv + 2 * k_v) * C2Shkr
  d(C3ShkrReal)/dtime = 4 * k_v * C4Shkr + 2 * kv * C2Shkr - (kv + 3 * k_v) * C3Shkr
  d(C4ShkrReal)/dtime = k_o * OShkr + kv * C3Shkr - (ko + 4 * k_v) * C4Shkr
  d(OShkrReal)/dtime = ko * C4Shkr - k_o * OShkr
Component I_b
  values: Gb = 6.9e-06 microS, Eb = 0 millivolt
  I_b = Gb * (V_fibro - Eb)
Component I_inter
  values: R_mf = 1e+08 ohm, number_of_fibroblasts = 1
  I_inter_fibro = 1000000 * (V_fibro - V) / R_mf
  I_inter_myo = (-1) * I_inter_fibro * number_of_fibroblasts